ATP1A1: innate immunity interactions
Curated in InnateDB. Organism: Homo sapiens.

ADRB2 physically associates with ATP1A1 (physical association). coimmunoprecipitation, epithelial cell, embryonic kidney cell line, PMID 23798571
TPT1 and SNX6 physically associate with ATP1A1 (physical association). anti bait coimmunoprecipitation, epithelial cell, cervical cancer cell line, PMID 16730713